Organism: Homo sapiens
Source: CollecTRI
Content: signed transcription factor to target gene interactions collected from curated and text-mined resources

Targets with no sign in the literature, counted as activated by default (2):
- KIT (KIT proto-oncogene, receptor tyrosine kinase): ExTRI; PMID 24180487
- CDKN2A (cyclin dependent kinase inhibitor 2A): HTRI; PMID 19340300

Transcription factor: ZNF16 (zinc finger protein 16)
